Organism: Corynebacterium glutamicum ATCC 13032
Source: Abasy Atlas

Activated targets (1):
- cg0018, hypothetical protein: weak evidence

Regulon: cg0019 regulon
